FEN1 (Homo sapiens): relations recorded in PhosphoSitePlus

FEN1 has its phosphorylation controlled by CDK1 [PMID 12853968, 18443037, 20729856, 22749529, 33770148]; CHEK1 [PMID 21851590].